# Desmoglein-1 (gene DSG1, UniProt Q03763, BMDBP02760)

Organism: Bos taurus
Type: enzyme
General function: Involved in calcium ion binding
Specific function: Component of intercellular desmosome junctions. Involved in the interaction of plaque proteins and intermediate filaments mediating cell-cell adhesion.

## Associated metabolites
Calcium